DNMT3B: pathway-derived functional interactions
Reactome functional interaction network. Organism: Homo sapiens.

DNMT3B acts on [catalysis, same complex, shared input] H3-3A, H3C1, H3C15, H4C1.
DNMT3B is acted on by [catalysis, shared input] SUMO1, UBE2I.
DNMT3B is acted on by [expression control] CTCF, RAD21.
DNMT3B is functionally linked, without direction, to [same complex, shared input] ARID4B, BAZ2A, DNMT1, EED, EZH2, HDAC1, HDAC2, RBBP4, RBBP7, SAP130, SAP18, SAP30, SAP30BP, SAP30L, SIN3A, SMARCA5, SUDS3, SUZ12.
DNMT3B is functionally linked, without direction, to [same complex] DNMT3L.
DNMT3B is functionally linked, without direction, to [shared input] TTF1.